# Targets of SUA7 (part 1 of 2)

Organism: Saccharomyces cerevisiae S288C
Source: Saccharomyces Genome Database

Targets (731):
- SSA1 (YAL005C), Hsp70 family ATPase SSA1: chromatin immunoprecipitation-chip, cellular response to heat
- FUN14 (YAL008W), Fun14p: chromatin immunoprecipitation-chip, cellular response to heat
- LDS1 (YAL018C), Lds1p: chromatin immunoprecipitation-chip, cellular response to heat
- SNC1 (YAL030W), SNAP receptor SNC1: chromatin immunoprecipitation-chip, cellular response to heat
- GIP4 (YAL031C), protein phosphatase regulator GIP4: chromatin immunoprecipitation-chip, cellular response to heat
- FUN19 (YAL034C), Fun19p: chromatin immunoprecipitation-chip, cellular response to heat
- YAL037C-A, uncharacterized protein: chromatin immunoprecipitation-chip, cellular response to heat
- GCV3 (YAL044C), glycine decarboxylase subunit H: chromatin immunoprecipitation-chip, cellular response to heat
- BDH1 (YAL060W), (R,R)-butanediol dehydrogenase: chromatin immunoprecipitation-chip, cellular response to heat
- BDH2 (YAL061W), putative dehydrogenase BDH2: chromatin immunoprecipitation-chip, cellular response to heat
- ECM15 (YBL001C), Ecm15p: chromatin immunoprecipitation-chip, cellular response to heat
- SLA1 (YBL007C), cytoskeletal protein-binding protein SLA1: chromatin immunoprecipitation-chip, cellular response to heat
- SCT1 (YBL011W), bifunctional glycerol-3-phosphate/glycerone-phosphate O-acyltransferase SCT1: chromatin immunoprecipitation-chip, cellular response to heat
- ACH1 (YBL015W), acetyl-CoA hydrolase: chromatin immunoprecipitation-chip, cellular response to heat
- PIM1 (YBL022C), ATP-dependent Lon protease PIM1: chromatin immunoprecipitation-chip, cellular response to heat
- RIB1 (YBL033C), GTP cyclohydrolase II: chromatin immunoprecipitation-chip, cellular response to heat
- YBL044W, uncharacterized protein: chromatin immunoprecipitation-chip, cellular response to heat
- PSY4 (YBL046W), Psy4p: chromatin immunoprecipitation-chip, cellular response to heat
- EDE1 (YBL047C), Ede1p: chromatin immunoprecipitation-chip, cellular response to heat
- MOH1 (YBL049W), Moh1p: chromatin immunoprecipitation-chip, cellular response to heat
- SEC17 (YBL050W), alpha-soluble NSF attachment protein SEC17: chromatin immunoprecipitation-chip, cellular response to heat
- PRX1 (YBL064C), thioredoxin peroxidase PRX1: chromatin immunoprecipitation-chip, cellular response to heat
- SSA3 (YBL075C), Hsp70 family ATPase SSA3: chromatin immunoprecipitation-chip, cellular response to heat
- ATG8 (YBL078C), ubiquitin-like protein ATG8: chromatin immunoprecipitation-chip, cellular response to heat
- NUP170 (YBL079W), Nup170p: chromatin immunoprecipitation-chip, cellular response to heat
- PET112 (YBL080C), glutamyl-tRNA(Gln) amidotransferase subunit PET112: chromatin immunoprecipitation-chip, cellular response to heat
- HOI1 (YBL086C), lipid homeostasis maintenance protein HOI1: chromatin immunoprecipitation-chip, cellular response to heat
- TEL1 (YBL088C), DNA-binding protein kinase TEL1: chromatin immunoprecipitation-chip, cellular response to heat
- SCS22 (YBL091C-A), phospholipid metabolism-regulating protein SCS22: chromatin immunoprecipitation-chip, cellular response to heat
- YBL100W-C, uncharacterized protein: chromatin immunoprecipitation-chip, cellular response to heat
- ECM21 (YBL101C), Ecm21p: chromatin immunoprecipitation-chip, cellular response to heat
- SFT2 (YBL102W), Sft2p: chromatin immunoprecipitation-chip, cellular response to heat
- NTH2 (YBR001C), alpha,alpha-trehalase NTH2: chromatin immunoprecipitation-chip, cellular response to heat
- RER2 (YBR002C), ditrans,polycis-polyprenyl diphosphate synthase: chromatin immunoprecipitation-chip, cellular response to heat
- COQ1 (YBR003W), trans-hexaprenyltranstransferase: chromatin immunoprecipitation-chip, cellular response to heat
- UGA2 (YBR006W), succinate-semialdehyde dehydrogenase (NAD(P)(+)): chromatin immunoprecipitation-chip, cellular response to heat
- YBR013C, uncharacterized protein: chromatin immunoprecipitation-chip, cellular response to heat
- OLA1 (YBR025C), Obg-like ATPase: chromatin immunoprecipitation-chip, cellular response to heat
- ETR1 (YBR026C), enoyl-: chromatin immunoprecipitation-chip, cellular response to heat
- EDS1 (YBR033W), Eds1p: chromatin immunoprecipitation-chip, cellular response to heat
- ZTA1 (YBR046C), NADPH:quinone reductase: chromatin immunoprecipitation-chip, cellular response to heat
- FMP23 (YBR047W), Fmp23p: chromatin immunoprecipitation-chip, cellular response to heat
- REB1 (YBR049C), DNA-binding protein REB1: chromatin immunoprecipitation-chip, cellular response to heat
- RFS1 (YBR052C), flavodoxin-like fold family protein: chromatin immunoprecipitation-chip, cellular response to heat
- AKL1 (YBR059C), serine/threonine protein kinase AKL1: chromatin immunoprecipitation-chip, cellular response to heat
- TIP1 (YBR067C), putative lipase: chromatin immunoprecipitation-chip, cellular response to heat
- YBR072C-A, uncharacterized protein: chromatin immunoprecipitation-chip, cellular response to heat
- HSP26 (YBR072W), chaperone protein HSP26: chromatin immunoprecipitation-chip, cellular response to heat
- UBC4 (YBR082C), E2 ubiquitin-conjugating protein UBC4: chromatin immunoprecipitation-chip, cellular response to heat
- YBR085C-A, uncharacterized protein: chromatin immunoprecipitation-chip, cellular response to heat
- YBR090C, uncharacterized protein: chromatin immunoprecipitation-chip, cellular response to heat
- FES1 (YBR101C), Hsp70 nucleotide exchange factor FES1: chromatin immunoprecipitation-chip, cellular response to heat
- VID24 (YBR105C), glucose-induced degradation complex subunit VID24: chromatin immunoprecipitation-chip, cellular response to heat
- YSA1 (YBR111C), ADP-ribose diphosphatase: chromatin immunoprecipitation-chip, cellular response to heat
- TPS1 (YBR126C), alpha,alpha-trehalose-phosphate synthase (UDP-forming) TPS1: chromatin immunoprecipitation-chip, cellular response to heat
- AGP2 (YBR132C), Agp2p: chromatin immunoprecipitation-chip, cellular response to heat
- YBR137W, uncharacterized protein: chromatin immunoprecipitation-chip, cellular response to heat
- ATG42 (YBR139W), carboxypeptidase C: chromatin immunoprecipitation-chip, cellular response to heat
- ARA1 (YBR149W), D-arabinose 1-dehydrogenase (NAD(P)(+)) ARA1: chromatin immunoprecipitation-chip, cellular response to heat
- ICS2 (YBR157C), Ics2p: chromatin immunoprecipitation-chip, cellular response to heat
- CSH1 (YBR161W), mannosylinositol phosphorylceramide synthase catalytic subunit CSH1: chromatin immunoprecipitation-chip, cellular response to heat
- SSE2 (YBR169C), adenyl-nucleotide exchange factor SSE2: chromatin immunoprecipitation-chip, cellular response to heat
- SEC66 (YBR171W), Sec63 complex subunit SEC66: chromatin immunoprecipitation-chip, cellular response to heat
- SDS24 (YBR214W), Sds24p: chromatin immunoprecipitation-chip, cellular response to heat
- YBR219C, uncharacterized protein: chromatin immunoprecipitation-chip, cellular response to heat
- PDB1 (YBR221C), pyruvate dehydrogenase (acetyl-transferring) subunit E1 beta: chromatin immunoprecipitation-chip, cellular response to heat
- YBR221W-A, uncharacterized protein: chromatin immunoprecipitation-chip, cellular response to heat
- ROT2 (YBR229C), glucan 1,3-alpha-glucosidase ROT2: chromatin immunoprecipitation-chip, cellular response to heat
- OM14 (YBR230C), Om14p: chromatin immunoprecipitation-chip, cellular response to heat
- COQ21 (YBR230W-A), Coq21p: chromatin immunoprecipitation-chip, cellular response to heat
- VHC1 (YBR235W), Vhc1p: chromatin immunoprecipitation-chip, cellular response to heat
- VVS1 (YBR241C), Vvs1p: chromatin immunoprecipitation-chip, cellular response to heat
- UBX7 (YBR273C), Ubx7p: chromatin immunoprecipitation-chip, cellular response to heat
- SAF1 (YBR280C), SCF ubiquitin ligase complex subunit SAF1: chromatin immunoprecipitation-chip, cellular response to heat
- YBR284W, metallo-dependent hydrolase superfamily protein: chromatin immunoprecipitation-chip, cellular response to heat
- HAB1 (YBR285W), Hab1p: chromatin immunoprecipitation-chip, cellular response to heat
- MAL32 (YBR299W), alpha-glucosidase MAL32: chromatin immunoprecipitation-chip, cellular response to heat
- HBN1 (YCL026C-B), putative nitroreductase: chromatin immunoprecipitation-chip, cellular response to heat
- GRX1 (YCL035C), dithiol glutaredoxin GRX1: chromatin immunoprecipitation-chip, cellular response to heat
- GLK1 (YCL040W), glucokinase: chromatin immunoprecipitation-chip, cellular response to heat
- KTA1 (YCL049C), K62 aerolysin-like protein KTA1: chromatin immunoprecipitation-chip, cellular response to heat
- APA1 (YCL050C), bifunctional AP-4-A phosphorylase/ADP sulfurylase: chromatin immunoprecipitation-chip, cellular response to heat
- CHA1 (YCL064C), L-serine/L-threonine ammonia-lyase CHA1: chromatin immunoprecipitation-chip, cellular response to heat
- CIT2 (YCR005C), citrate (Si)-synthase CIT2: chromatin immunoprecipitation-chip, cellular response to heat
- BPH1 (YCR032W), Bph1p: chromatin immunoprecipitation-chip, cellular response to heat
- TVS1 (YCR061W), Tvs1p: chromatin immunoprecipitation-chip, cellular response to heat
- SOL2 (YCR073W-A), Sol2p: chromatin immunoprecipitation-chip, cellular response to heat
- AHC2 (YCR082W), Ahc2p: chromatin immunoprecipitation-chip, cellular response to heat
- TRX3 (YCR083W), Trx3p: chromatin immunoprecipitation-chip, cellular response to heat
- KIN82 (YCR091W), putative serine/threonine protein kinase KIN82: chromatin immunoprecipitation-chip, cellular response to heat
- OSH2 (YDL019C), oxysterol-binding protein related protein OSH2: chromatin immunoprecipitation-chip, cellular response to heat
- RPN4 (YDL020C), stress-regulated transcription factor RPN4: chromatin immunoprecipitation-chip, cellular response to heat
- GPD1 (YDL022W), glycerol-3-phosphate dehydrogenase (NAD(+)) GPD1: chromatin immunoprecipitation-chip, cellular response to heat
- RTK1 (YDL025C), putative serine/threonine protein kinase RTK1: chromatin immunoprecipitation-chip, cellular response to heat
- MRX9 (YDL027C), Mrx9p: chromatin immunoprecipitation-chip, cellular response to heat
- IDP1 (YDL066W), isocitrate dehydrogenase (NADP(+)) IDP1: chromatin immunoprecipitation-chip, cellular response to heat
- YET3 (YDL072C), Yet3p: chromatin immunoprecipitation-chip, cellular response to heat
- MRK1 (YDL079C), putative serine/threonine protein kinase MRK1: chromatin immunoprecipitation-chip, cellular response to heat
- YDL085C-A, uncharacterized protein: chromatin immunoprecipitation-chip, cellular response to heat
- NDE2 (YDL085W), NADH-ubiquinone reductase (H(+)-translocating) NDE2: chromatin immunoprecipitation-chip, cellular response to heat
- RAM1 (YDL090C), protein farnesyltransferase: chromatin immunoprecipitation-chip, cellular response to heat
- DUN1 (YDL101C), serine/threonine protein kinase DUN1: chromatin immunoprecipitation-chip, cellular response to heat
- TMA17 (YDL110C), Tma17p: chromatin immunoprecipitation-chip, cellular response to heat
- ATG20 (YDL113C), Atg20p: chromatin immunoprecipitation-chip, cellular response to heat
- YDL114W, short-chain dehydrogenase/reductase: chromatin immunoprecipitation-chip, cellular response to heat
- YDL124W, aldo-keto reductase superfamily protein: chromatin immunoprecipitation-chip, cellular response to heat
- HNT1 (YDL125C), adenosine 5'-monophosphoramidase: chromatin immunoprecipitation-chip, cellular response to heat
- CDC48 (YDL126C), AAA family ATPase CDC48: chromatin immunoprecipitation-chip, cellular response to heat
- STF1 (YDL130W-A), ATPase-binding protein: chromatin immunoprecipitation-chip, cellular response to heat
- CDC53 (YDL132W), cullin CDC53: chromatin immunoprecipitation-chip, cellular response to heat
- ATG9 (YDL149W), autophagy protein ATG9: chromatin immunoprecipitation-chip, cellular response to heat
- UGX2 (YDL169C), Ugx2p: chromatin immunoprecipitation-chip, cellular response to heat
- PAR32 (YDL173W), Par32p: chromatin immunoprecipitation-chip, cellular response to heat
- DLD1 (YDL174C), D-lactate dehydrogenase: chromatin immunoprecipitation-chip, cellular response to heat
- INH1 (YDL181W), ATPase inhibitor: chromatin immunoprecipitation-chip, cellular response to heat
- NUS1 (YDL193W), ditrans,polycis-polyprenyl diphosphate synthase: chromatin immunoprecipitation-chip, cellular response to heat
- SEC31 (YDL195W), Sec31p: chromatin immunoprecipitation-chip, cellular response to heat
- ASF2 (YDL197C), Asf2p: chromatin immunoprecipitation-chip, cellular response to heat
- YDL199C, uncharacterized protein: chromatin immunoprecipitation-chip, cellular response to heat
- YCX1 (YDL206W), Ycx1p: chromatin immunoprecipitation-chip, cellular response to heat
- FMP45 (YDL222C), Fmp45p: chromatin immunoprecipitation-chip, cellular response to heat
- AIM6 (YDL237W), Aim6p: chromatin immunoprecipitation-chip, cellular response to heat
- GUD1 (YDL238C), guanine deaminase: chromatin immunoprecipitation-chip, cellular response to heat
- NTH1 (YDR001C), alpha,alpha-trehalase NTH1: chromatin immunoprecipitation-chip, cellular response to heat
- YRB1 (YDR002W), Ran GTPase-binding protein YRB1: chromatin immunoprecipitation-chip, cellular response to heat
- RCR2 (YDR003W), Rcr2p: chromatin immunoprecipitation-chip, cellular response to heat
- YDR003W-A, uncharacterized protein: chromatin immunoprecipitation-chip, cellular response to heat
- DAD1 (YDR016C), Dad1p: chromatin immunoprecipitation-chip, cellular response to heat
- GCV1 (YDR019C), glycine decarboxylase subunit T: chromatin immunoprecipitation-chip, cellular response to heat
- MIX14 (YDR031W), Mix14p: chromatin immunoprecipitation-chip, cellular response to heat
- YDR034C-D, gag-pol fusion protein: chromatin immunoprecipitation-chip, cellular response to heat
- NRG1 (YDR043C), transcriptional regulator NRG1: chromatin immunoprecipitation-chip, cellular response to heat
- FMP16 (YDR070C), Fmp16p: chromatin immunoprecipitation-chip, cellular response to heat
- TPS2 (YDR074W), trehalose-phosphatase TPS2: chromatin immunoprecipitation-chip, cellular response to heat
- SED1 (YDR077W), Sed1p: chromatin immunoprecipitation-chip, cellular response to heat
- AFR1 (YDR085C), Afr1p: chromatin immunoprecipitation-chip, cellular response to heat
- TVP15 (YDR100W), Tvp15p: chromatin immunoprecipitation-chip, cellular response to heat
- KIN1 (YDR122W), serine/threonine protein kinase KIN1: chromatin immunoprecipitation-chip, cellular response to heat
- KGD2 (YDR148C), dihydrolipoyl transsuccinylase: chromatin immunoprecipitation-chip, cellular response to heat
- NUM1 (YDR150W), Num1p: chromatin immunoprecipitation-chip, cellular response to heat
- CPR1 (YDR155C), peptidylprolyl isomerase CPR1: chromatin immunoprecipitation-chip, cellular response to heat
- RPA14 (YDR156W), DNA-directed RNA polymerase I subunit RPA14: chromatin immunoprecipitation-chip, cellular response to heat
- HSP42 (YDR171W), heat shock protein HSP42: chromatin immunoprecipitation-chip, cellular response to heat
- SUP35 (YDR172W), translation termination factor GTPase eRF3: chromatin immunoprecipitation-chip, cellular response to heat
- ARG82 (YDR173C), inositol polyphosphate multikinase: chromatin immunoprecipitation-chip, cellular response to heat
- HMO1 (YDR174W), Hmo1p: chromatin immunoprecipitation-chip, cellular response to heat
- SDH4 (YDR178W), succinate dehydrogenase membrane anchor subunit SDH4: chromatin immunoprecipitation-chip, cellular response to heat
- REF2 (YDR195W), RNA-processing protein REF2: chromatin immunoprecipitation-chip, cellular response to heat
- CAB5 (YDR196C), putative dephospho-CoA kinase: chromatin immunoprecipitation-chip, cellular response to heat
- CBS2 (YDR197W), Cbs2p: chromatin immunoprecipitation-chip, cellular response to heat
- RAV2 (YDR202C), Rav2p: chromatin immunoprecipitation-chip, cellular response to heat
- COQ4 (YDR204W), ubiquinone biosynthesis protein COQ4: chromatin immunoprecipitation-chip, cellular response to heat
- AHA1 (YDR214W), Aha1p: chromatin immunoprecipitation-chip, cellular response to heat
- COX20 (YDR231C), Cox20p: chromatin immunoprecipitation-chip, cellular response to heat
- YDR246W-A, uncharacterized protein: chromatin immunoprecipitation-chip, cellular response to heat
- YDR249C, uncharacterized protein: chromatin immunoprecipitation-chip, cellular response to heat
- RMD5 (YDR255C), ubiquitin-protein ligase RMD5: chromatin immunoprecipitation-chip, cellular response to heat
- HSP78 (YDR258C), chaperone ATPase HSP78: chromatin immunoprecipitation-chip, cellular response to heat
- INM2 (YDR287W), inositol monophosphate 1-phosphatase INM2: chromatin immunoprecipitation-chip, cellular response to heat
- PFU1 (YDR306C), Pfu1p: chromatin immunoprecipitation-chip, cellular response to heat
- PIB1 (YDR313C), phosphatidylinositol-3-phosphate-binding ubiquitin-protein ligase: chromatin immunoprecipitation-chip, cellular response to heat
- PEX3 (YDR329C), Pex3p: chromatin immunoprecipitation-chip, cellular response to heat
- UBX5 (YDR330W), DNA protein crosslink repair co-factor UBX5: chromatin immunoprecipitation-chip, cellular response to heat
- TRR1 (YDR353W), thioredoxin-disulfide reductase TRR1: chromatin immunoprecipitation-chip, cellular response to heat
- GGA1 (YDR358W), ubiquitin-binding protein: chromatin immunoprecipitation-chip, cellular response to heat
- SDH6 (YDR379C-A), Sdh6p: chromatin immunoprecipitation-chip, cellular response to heat
- ARO10 (YDR380W), phenylpyruvate decarboxylase ARO10: chromatin immunoprecipitation-chip, cellular response to heat
- RVS167 (YDR388W), amphiphysin: chromatin immunoprecipitation-chip, cellular response to heat
- IAT4 (YDR391C), Iat4p: chromatin immunoprecipitation-chip, cellular response to heat
- PDR15 (YDR406W), ATP-binding cassette multidrug transporter PDR15: chromatin immunoprecipitation-chip, cellular response to heat
- ADE8 (YDR408C), phosphoribosylglycinamide formyltransferase: chromatin immunoprecipitation-chip, cellular response to heat
- SIZ1 (YDR409W), SUMO ligase SIZ1: chromatin immunoprecipitation-chip, cellular response to heat
- PPM1 (YDR435C), leucine carboxy methyltransferase: chromatin immunoprecipitation-chip, cellular response to heat
- PPZ2 (YDR436W), salt homeostasis regulator: chromatin immunoprecipitation-chip, cellular response to heat
- PPN1 (YDR452W), endopolyphosphatase: chromatin immunoprecipitation-chip, cellular response to heat
- TSA2 (YDR453C), thioredoxin peroxidase TSA2: chromatin immunoprecipitation-chip, cellular response to heat
- MRPL28 (YDR462W), mitochondrial 54S ribosomal protein mL40 MRPL28: chromatin immunoprecipitation-chip, cellular response to heat
- JIP4 (YDR475C), Jip4p: chromatin immunoprecipitation-chip, cellular response to heat
- PEX29 (YDR479C), Pex29p: chromatin immunoprecipitation-chip, cellular response to heat
- DIG2 (YDR480W), Dig2p: chromatin immunoprecipitation-chip, cellular response to heat
- VPS72 (YDR485C), Vps72p: chromatin immunoprecipitation-chip, cellular response to heat
- EMI1 (YDR512C), Emi1p: chromatin immunoprecipitation-chip, cellular response to heat
- GRX2 (YDR513W), dithiol glutaredoxin GRX2: chromatin immunoprecipitation-chip, cellular response to heat
- QCR7 (YDR529C), ubiquinol--cytochrome-c reductase subunit 7: chromatin immunoprecipitation-chip, cellular response to heat
- HSP31 (YDR533C), glutathione-independent methylglyoxalase: chromatin immunoprecipitation-chip, cellular response to heat
- GLC3 (YEL011W), 1,4-alpha-glucan branching enzyme: chromatin immunoprecipitation-chip, cellular response to heat
- UTR4 (YEL038W), putative acireductone synthase UTR4: chromatin immunoprecipitation-chip, cellular response to heat
- CYC7 (YEL039C), cytochrome c isoform 2: chromatin immunoprecipitation-chip, cellular response to heat
- PRB1 (YEL060C), proteinase B: chromatin immunoprecipitation-chip, cellular response to heat
- YEL073C, uncharacterized protein: chromatin immunoprecipitation-chip, cellular response to heat
- ZRG8 (YER033C), Zrg8p: chromatin immunoprecipitation-chip, cellular response to heat
- YER034W, uncharacterized protein: chromatin immunoprecipitation-chip, cellular response to heat
- EDC2 (YER035W), Edc2p: chromatin immunoprecipitation-chip, cellular response to heat
- HVG1 (YER039C), putative GDP-mannose transporter: chromatin immunoprecipitation-chip, cellular response to heat
- YER039C-A, uncharacterized protein: chromatin immunoprecipitation-chip, cellular response to heat
- CAJ1 (YER048C), Caj1p: chromatin immunoprecipitation-chip, cellular response to heat
- PIC2 (YER053C), Cu/Pi carrier: chromatin immunoprecipitation-chip, cellular response to heat
- YER053C-A, uncharacterized protein: chromatin immunoprecipitation-chip, cellular response to heat
- GIP2 (YER054C), Gip2p: chromatin immunoprecipitation-chip, cellular response to heat
- PET117 (YER058W), Pet117p: chromatin immunoprecipitation-chip, cellular response to heat
- GPP2 (YER062C), glycerol-1-phosphatase GPP2: chromatin immunoprecipitation-chip, cellular response to heat
- RGI1 (YER067W), Rgi1p: chromatin immunoprecipitation-chip, cellular response to heat
- AIM9 (YER080W), Aim9p: chromatin immunoprecipitation-chip, cellular response to heat
- GET2 (YER083C), GET complex subunit GET2: chromatin immunoprecipitation-chip, cellular response to heat
- IES5 (YER092W), Ies5p: chromatin immunoprecipitation-chip, cellular response to heat
- RAD51 (YER095W), recombinase RAD51: chromatin immunoprecipitation-chip, cellular response to heat
- SSA4 (YER103W), Hsp70 family chaperone SSA4: chromatin immunoprecipitation-chip, cellular response to heat
- COX15 (YER141W), Cox15p: chromatin immunoprecipitation-chip, cellular response to heat
- MAG1 (YER142C), DNA-3-methyladenine glycosylase II: chromatin immunoprecipitation-chip, cellular response to heat
- DDI1 (YER143W), Ddi1p: chromatin immunoprecipitation-chip, cellular response to heat
- UBP5 (YER144C), putative ubiquitin-specific protease UBP5: chromatin immunoprecipitation-chip, cellular response to heat
- SPI1 (YER150W), Spi1p: chromatin immunoprecipitation-chip, cellular response to heat
- GCG1 (YER163C), gamma-glutamylcyclotransferase: chromatin immunoprecipitation-chip, cellular response to heat
- PDA1 (YER178W), pyruvate dehydrogenase (acetyl-transferring) subunit E1 alpha: chromatin immunoprecipitation-chip, cellular response to heat
- FMP10 (YER182W), Fmp10p: chromatin immunoprecipitation-chip, cellular response to heat
- PUG1 (YER185W), Pug1p: chromatin immunoprecipitation-chip, cellular response to heat
- HSP12 (YFL014W), lipid-binding protein HSP12: chromatin immunoprecipitation-chip, cellular response to heat
- MDJ1 (YFL016C), Mdj1p: chromatin immunoprecipitation-chip, cellular response to heat
- AGX1 (YFL030W), alanine--glyoxylate transaminase: chromatin immunoprecipitation-chip, cellular response to heat
- LAM5 (YFL042C), Lam5p: chromatin immunoprecipitation-chip, cellular response to heat
- ZNF1 (YFL052W), DNA-binding domain containing protein: chromatin immunoprecipitation-chip, cellular response to heat
- YFH7 (YFR007W), Yfh7p: chromatin immunoprecipitation-chip, cellular response to heat
- GSY1 (YFR015C), glycogen (starch) synthase GSY1: chromatin immunoprecipitation-chip, cellular response to heat
- IGD1 (YFR017C), Igd1p: chromatin immunoprecipitation-chip, cellular response to heat
- QCR6 (YFR033C), ubiquinol--cytochrome-c reductase subunit 6: chromatin immunoprecipitation-chip, cellular response to heat
- DUG1 (YFR044C), metallodipeptidase: chromatin immunoprecipitation-chip, cellular response to heat
- PRE4 (YFR050C), proteasome core particle subunit beta 7: chromatin immunoprecipitation-chip, cellular response to heat
- HXK1 (YFR053C), hexokinase 1: chromatin immunoprecipitation-chip, cellular response to heat
- SCL1 (YGL011C), proteasome core particle subunit alpha 1: chromatin immunoprecipitation-chip, cellular response to heat
- VIR1 (YGL036W), Vir1p: chromatin immunoprecipitation-chip, cellular response to heat
- PNC1 (YGL037C), nicotinamidase: chromatin immunoprecipitation-chip, cellular response to heat
- YGL041C-B, uncharacterized protein: chromatin immunoprecipitation-chip, cellular response to heat
- RIM8 (YGL045W), Rim8p: chromatin immunoprecipitation-chip, cellular response to heat
- PKP2 (YGL059W), protein kinase PKP2: chromatin immunoprecipitation-chip, cellular response to heat
- PYC1 (YGL062W), pyruvate carboxylase 1: chromatin immunoprecipitation-chip, cellular response to heat
- HSF1 (YGL073W), stress-responsive transcription factor HSF1: chromatin immunoprecipitation-chip, cellular response to heat
- MIY3 (YGL082W), Miy3p: chromatin immunoprecipitation-chip, cellular response to heat
- TOS8 (YGL096W), Tos8p: chromatin immunoprecipitation-chip, cellular response to heat
- GPG1 (YGL121C), Gpg1p: chromatin immunoprecipitation-chip, cellular response to heat
- MET13 (YGL125W), methylenetetrahydrofolate reductase (NAD(P)H) MET13: chromatin immunoprecipitation-chip, cellular response to heat
- HUL5 (YGL141W), ubiquitin-ubiquitin ligase HUL5: chromatin immunoprecipitation-chip, cellular response to heat
- AMS1 (YGL156W), alpha-mannosidase: chromatin immunoprecipitation-chip, cellular response to heat
- YIP5 (YGL161C), Yip5p: chromatin immunoprecipitation-chip, cellular response to heat
- TOS3 (YGL179C), serine/threonine protein kinase TOS3: chromatin immunoprecipitation-chip, cellular response to heat
- MDS3 (YGL197W), Mds3p: chromatin immunoprecipitation-chip, cellular response to heat
- YIP4 (YGL198W), Yip4p: chromatin immunoprecipitation-chip, cellular response to heat
- EMP24 (YGL200C), Emp24p: chromatin immunoprecipitation-chip, cellular response to heat
- SIP2 (YGL208W), Sip2p: chromatin immunoprecipitation-chip, cellular response to heat
- VID30 (YGL227W), glucose-induced degradation complex subunit VID30: chromatin immunoprecipitation-chip, cellular response to heat
- SHE10 (YGL228W), She10p: chromatin immunoprecipitation-chip, cellular response to heat
- SAP4 (YGL229C), Sap4p: chromatin immunoprecipitation-chip, cellular response to heat
- HAP2 (YGL237C), transcription activator HAP2: chromatin immunoprecipitation-chip, cellular response to heat
- YPS5 (YGL259W), Yps5p: chromatin immunoprecipitation-chip, cellular response to heat
- STF2 (YGR008C), ATPase-stabilizing factor family protein: chromatin immunoprecipitation-chip, cellular response to heat
- UGA1 (YGR019W), 4-aminobutyrate transaminase: chromatin immunoprecipitation-chip, cellular response to heat
- MTL1 (YGR023W), Mtl1p: chromatin immunoprecipitation-chip, cellular response to heat
- YGR045C, uncharacterized protein: chromatin immunoprecipitation-chip, cellular response to heat
- CTT1 (YGR088W), catalase T: chromatin immunoprecipitation-chip, cellular response to heat
- CLD1 (YGR110W), carboxylic ester hydrolase: chromatin immunoprecipitation-chip, cellular response to heat
- YGR111W, uncharacterized protein: chromatin immunoprecipitation-chip, cellular response to heat
- SPT6 (YGR116W), chromatin-remodeling histone chaperone SPT6: chromatin immunoprecipitation-chip, cellular response to heat
- YGR127W, uncharacterized protein: chromatin immunoprecipitation-chip, cellular response to heat
- YGR130C, uncharacterized protein: chromatin immunoprecipitation-chip, cellular response to heat
- PEX4 (YGR133W), E2 ubiquitin-protein ligase peroxin 4: chromatin immunoprecipitation-chip, cellular response to heat
- PRE9 (YGR135W), proteasome core particle subunit alpha 3: chromatin immunoprecipitation-chip, cellular response to heat
- LSB1 (YGR136W), Lsb1p: chromatin immunoprecipitation-chip, cellular response to heat
- BTN2 (YGR142W), Btn2p: chromatin immunoprecipitation-chip, cellular response to heat
- GPC1 (YGR149W), glycerophosphocholine acyltransferase: chromatin immunoprecipitation-chip, cellular response to heat
- RTS3 (YGR161C), Rts3p: chromatin immunoprecipitation-chip, cellular response to heat
- YGR161W-C, uncharacterized protein: chromatin immunoprecipitation-chip, cellular response to heat
- XKS1 (YGR194C), xylulokinase: chromatin immunoprecipitation-chip, cellular response to heat
- SNG1 (YGR197C), Sng1p: chromatin immunoprecipitation-chip, cellular response to heat
- YPP1 (YGR198W), Ypp1p: chromatin immunoprecipitation-chip, cellular response to heat
- YGR201C, uncharacterized protein: chromatin immunoprecipitation-chip, cellular response to heat
- ADE3 (YGR204W), trifunctional formate-tetrahydrofolate ligase/methenyltetrahydrofolate cyclohydrolase/methylenetetrahydrofolate dehydrogenase ADE3: chromatin immunoprecipitation-chip, cellular response to heat
- TDA10 (YGR205W), putative ATP-dependent kinase: chromatin immunoprecipitation-chip, cellular response to heat
- ZPR1 (YGR211W), zinc finger-containing protein ZPR1: chromatin immunoprecipitation-chip, cellular response to heat
- RSM27 (YGR215W), mitochondrial 37S ribosomal protein mS33 RSM27: chromatin immunoprecipitation-chip, cellular response to heat
- AZR1 (YGR224W), azole transporter: chromatin immunoprecipitation-chip, cellular response to heat
- NAS6 (YGR232W), Nas6p: chromatin immunoprecipitation-chip, cellular response to heat
- YHB1 (YGR234W), flavohemoglobin: chromatin immunoprecipitation-chip, cellular response to heat
- MIC26 (YGR235C), Mic26p: chromatin immunoprecipitation-chip, cellular response to heat
- YGR237C, uncharacterized protein: chromatin immunoprecipitation-chip, cellular response to heat
- MPC3 (YGR243W), mitochondrial pyruvate carrier: chromatin immunoprecipitation-chip, cellular response to heat
- LSC2 (YGR244C), succinate--CoA ligase (GDP-forming) subunit beta: chromatin immunoprecipitation-chip, cellular response to heat
- SOL4 (YGR248W), 6-phosphogluconolactonase SOL4: chromatin immunoprecipitation-chip, cellular response to heat
- RIE1 (YGR250C), Rie1p: chromatin immunoprecipitation-chip, cellular response to heat
- ENO1 (YGR254W), phosphopyruvate hydratase ENO1: chromatin immunoprecipitation-chip, cellular response to heat
- COQ6 (YGR255C), putative N,N-dimethylaniline monooxygenase COQ6: chromatin immunoprecipitation-chip, cellular response to heat
- HUA1 (YGR268C), Hua1p: chromatin immunoprecipitation-chip, cellular response to heat
- PXR1 (YGR280C), telomerase inhibitor: chromatin immunoprecipitation-chip, cellular response to heat
- BGL2 (YGR282C), glucan 1,3-beta-glucosidase: chromatin immunoprecipitation-chip, cellular response to heat
- ERV29 (YGR284C), protein ERV29: chromatin immunoprecipitation-chip, cellular response to heat
- MAL13 (YGR288W), transcription factor MAL13: chromatin immunoprecipitation-chip, cellular response to heat
- MAL11 (YGR289C), alpha-glucoside permease: chromatin immunoprecipitation-chip, cellular response to heat
- MAL12 (YGR292W), alpha-glucosidase MAL12: chromatin immunoprecipitation-chip, cellular response to heat
- YHL008C, uncharacterized protein: chromatin immunoprecipitation-chip, cellular response to heat
- ETP1 (YHL010C), Etp1p: chromatin immunoprecipitation-chip, cellular response to heat
- APM2 (YHL019C), Apm2p: chromatin immunoprecipitation-chip, cellular response to heat
- AIM17 (YHL021C), Aim17p: chromatin immunoprecipitation-chip, cellular response to heat
- RIM4 (YHL024W), Rim4p: chromatin immunoprecipitation-chip, cellular response to heat
- ECM29 (YHL030W), Ecm29p: chromatin immunoprecipitation-chip, cellular response to heat
- VMR1 (YHL035C), putative ATP-binding cassette multidrug transporter VMR1: chromatin immunoprecipitation-chip, cellular response to heat
- SOD2 (YHR008C), superoxide dismutase SOD2: chromatin immunoprecipitation-chip, cellular response to heat
- YSC84 (YHR016C), Ysc84p: chromatin immunoprecipitation-chip, cellular response to heat
- YSC83 (YHR017W), Ysc83p: chromatin immunoprecipitation-chip, cellular response to heat
- YHR022C, uncharacterized protein: chromatin immunoprecipitation-chip, cellular response to heat
- SLT2 (YHR030C), mitogen-activated serine/threonine-protein kinase SLT2: chromatin immunoprecipitation-chip, cellular response to heat
- PPE1 (YHR075C), phosphoprotein phosphatase methylesterase 1: chromatin immunoprecipitation-chip, cellular response to heat
- LAM4 (YHR080C), Lam4p: chromatin immunoprecipitation-chip, cellular response to heat
- SAM35 (YHR083W), SAM complex subunit SAM35: chromatin immunoprecipitation-chip, cellular response to heat
- YHR086W-A, uncharacterized protein: chromatin immunoprecipitation-chip, cellular response to heat
- RTC3 (YHR087W), Rtc3p: chromatin immunoprecipitation-chip, cellular response to heat
- PAL2 (YHR097C), Pal2p: chromatin immunoprecipitation-chip, cellular response to heat
- GRE3 (YHR104W), trifunctional aldehyde reductase/xylose reductase/glucose 1-dehydrogenase (NADP(+)): chromatin immunoprecipitation-chip, cellular response to heat
- YHR112C, putative cystathionine beta-lyase: chromatin immunoprecipitation-chip, cellular response to heat
- ARO9 (YHR137W), aromatic-amino-acid:2-oxoglutarate transaminase: chromatin immunoprecipitation-chip, cellular response to heat
- YHR138C, uncharacterized protein: chromatin immunoprecipitation-chip, cellular response to heat
- YAP1801 (YHR161C), Yap1801p: chromatin immunoprecipitation-chip, cellular response to heat
- YHR175W-A, uncharacterized protein: chromatin immunoprecipitation-chip, cellular response to heat
- GPI16 (YHR188C), GPI-anchor transamidase subunit GPI16: chromatin immunoprecipitation-chip, cellular response to heat
- PTH1 (YHR189W), aminoacyl-tRNA hydrolase: chromatin immunoprecipitation-chip, cellular response to heat
- ERG9 (YHR190W), bifunctional farnesyl-diphosphate farnesyltransferase/squalene synthase: chromatin immunoprecipitation-chip, cellular response to heat
- NVJ1 (YHR195W), Nvj1p: chromatin immunoprecipitation-chip, cellular response to heat
- AIM18 (YHR198C), Aim18p: chromatin immunoprecipitation-chip, cellular response to heat
- AIM46 (YHR199C), Aim46p: chromatin immunoprecipitation-chip, cellular response to heat
- CRG1 (YHR209W), S-adenosylmethionine-dependent methyltransferase: chromatin immunoprecipitation-chip, cellular response to heat
- YHR210C, aldose 1-epimerase superfamily protein: chromatin immunoprecipitation-chip, cellular response to heat
- YIA6 (YIL006W), NAD+ transporter: chromatin immunoprecipitation-chip, cellular response to heat
- VID28 (YIL017C), glucose-induced degradation complex subunit VID28: chromatin immunoprecipitation-chip, cellular response to heat
- BCY1 (YIL033C), cAMP-dependent protein kinase regulatory subunit BCY1: chromatin immunoprecipitation-chip, cellular response to heat
- CST6 (YIL036W), Cst6p: chromatin immunoprecipitation-chip, cellular response to heat
- PIG2 (YIL045W), putative protein phosphatase regulator PIG2: chromatin immunoprecipitation-chip, cellular response to heat
- ARC15 (YIL062C), Arc15p: chromatin immunoprecipitation-chip, cellular response to heat
- RCI37 (YIL077C), Rci37p: chromatin immunoprecipitation-chip, cellular response to heat
- AIM19 (YIL087C), Aim19p: chromatin immunoprecipitation-chip, cellular response to heat
- AVT7 (YIL088C), Avt7p: chromatin immunoprecipitation-chip, cellular response to heat
- FYV10 (YIL097W), glucose-induced degradation complex subunit FYV10: chromatin immunoprecipitation-chip, cellular response to heat
- FMC1 (YIL098C), Fmc1p: chromatin immunoprecipitation-chip, cellular response to heat
- XBP1 (YIL101C), Xbp1p: chromatin immunoprecipitation-chip, cellular response to heat
- SLM1 (YIL105C), phosphatidylinositol 4,5-bisphosphate-binding protein: chromatin immunoprecipitation-chip, cellular response to heat
- SEC24 (YIL109C), COPII subunit SEC24: chromatin immunoprecipitation-chip, cellular response to heat
- SDP1 (YIL113W), mitogen-activated protein kinase tyrosine protein phosphatase SDP1: chromatin immunoprecipitation-chip, cellular response to heat
- POR2 (YIL114C), putative porin POR2: chromatin immunoprecipitation-chip, cellular response to heat
- PRM5 (YIL117C), pheromone-regulated protein PRM5: chromatin immunoprecipitation-chip, cellular response to heat
- AYR1 (YIL124W), acylglycerone-phosphate reductase: chromatin immunoprecipitation-chip, cellular response to heat
- KGD1 (YIL125W), alpha-ketoglutarate dehydrogenase KGD1: chromatin immunoprecipitation-chip, cellular response to heat
- TAO3 (YIL129C), Tao3p: chromatin immunoprecipitation-chip, cellular response to heat
- OM45 (YIL136W), Om45p: chromatin immunoprecipitation-chip, cellular response to heat
- VPR1 (YIL152W), Vpr1p: chromatin immunoprecipitation-chip, cellular response to heat
- RRD1 (YIL153W), peptidylprolyl isomerase RRD1: chromatin immunoprecipitation-chip, cellular response to heat
- GUT2 (YIL155C), glycerol-3-phosphate dehydrogenase: chromatin immunoprecipitation-chip, cellular response to heat
- UBP7 (YIL156W), ubiquitin-specific protease UBP7: chromatin immunoprecipitation-chip, cellular response to heat
- COA1 (YIL157C), Coa1p: chromatin immunoprecipitation-chip, cellular response to heat
- SUC2 (YIL162W), beta-fructofuranosidase SUC2: chromatin immunoprecipitation-chip, cellular response to heat
- MPH1 (YIR002C), 3'-5' DNA helicase: chromatin immunoprecipitation-chip, cellular response to heat
- AIM21 (YIR003W), Aim21p: chromatin immunoprecipitation-chip, cellular response to heat
- VLD1 (YIR014W), Vld1p: chromatin immunoprecipitation-chip, cellular response to heat
- YIR016W, uncharacterized protein: chromatin immunoprecipitation-chip, cellular response to heat
- MET28 (YIR017C), Met28p: chromatin immunoprecipitation-chip, cellular response to heat
- GTT1 (YIR038C), bifunctional glutathione transferase/peroxidase: chromatin immunoprecipitation-chip, cellular response to heat
- YPS6 (YIR039C), aspartyl protease: chromatin immunoprecipitation-chip, cellular response to heat
- CYR1 (YJL005W), adenylate cyclase: chromatin immunoprecipitation-chip, cellular response to heat

Regulator gene: YPR086W, transcription factor SUA7
